EC 3.1.4.3: phospholipase C (BRENDA) (part 6 of 9)
Reaction: a phosphatidylcholine + H2O = 1,2-diacyl-sn-glycerol + phosphocholine

Function (continued):
- physiological function (phosphatidylcholine-specific phospholipase C is the major enzyme in the phosphatidylcholine cycle and is involved in many long-term cellular responses such as activation, proliferation, and differentiation events. Functional roles of PC-PLC and Cdc20 in the cell cycle, mitosis, and apoptosis in CBRH-7919 cancer cells. PC-PLC is involved in cell proliferation); Rattus norvegicus [Chen 2010]
- physiological function (the enzyme can degrade endogenous preexisting membrane phospholipids as a source of phosphorus); Sinorhizobium meliloti [Zavaleta-Pastor 2010]
- physiological function (the enzyme inhibits the formation of cAMP by adenylate cyclase and is involved in the defence mechanism of bacteria to phagocytosis); Bacillus cereus [Pokotylo 2013]
- physiological function (the enzyme is involved in PC-PLC-medicated neuronal differentiation of bone marrow stromal cells, and heat shock protein 70 is the pivotal factor by blocking phospholipase C inhibitor D609-induced increase of transcription factor B-cell translocation gene 2 expression and cholinergic neuronal differentiation of bone marrow stromal cells, overview); Rattus norvegicus [Shao 2012]
- physiological function (the enzyme is involved in the regulation of Ca2+-permeable nonselective cation channels. (S)-3-methyl-2-phenyl-N-(1-phenylpropyl)-4-quinolinecarboxamide-induced current is mediated by the enzyme in neuronal nitric oxide synthase-expressing, GFP-responsive GABAergic neurons of the visual neocortex. (S)-3-methyl-2-phenyl-N-(1-phenylpropyl)-4-quinolinecarboxamide-induced current is mediated by G proteins and suppressed by D609, an inhibitor of phosphatidylcholine-specific phospholipase C, but not by inhibitors of phosphatidylinositol-specific phospholipase C, EC 3.1.4.11, adenylate cyclase or Src tyrosine kinases); Mus musculus [Endo 2014]
- physiological function (the enzyme is responsible for lipid conversion during phosphate-limiting conditions. Non-specific phospholipases C are involved in biotic and abiotic stress responses as well as phytohormone actions. The diacylglycerol produced via the enzymes is postulated to participate in membrane remodelling, general lipid metabolism and cross-talk with other phospholipid signalling systems in plants. Mode of action of the enzyme in lipid metabolism, signal transduction, and membrane remodelling, detailed overview); Glycine max, Sorghum bicolor, Oryza sativa, Petunia x hybrida, Physcomitrium patens, Vitis vinifera, Populus trichocarpa, Picea sitchensis, Selaginella moellendorffii [Pokotylo 2013]
- physiological function (the enzyme is responsible for lipid conversion during phosphate-limiting conditions. Two articles non-specific phospholipases C are involved in biotic and abiotic stress responses as well as phytohormone actions. The diacylglycerol produced via the enzymes is postulated to participate in membrane remodelling, general lipid metabolism and cross-talk with other phospholipid signalling systems in plants. Mode of action of the enzyme in lipid metabolism, signal transduction, and membrane remodelling, detailed overview); Nicotiana tabacum, Arabidopsis thaliana [Pokotylo 2013]
- physiological function (the enzyme plays an important role in sustained hypoxic pulmonary vasoconstriction possibly through the activation of protein kinase C-independent mechanism, which may be coupled with phosphocholine release. Phosphocholine induces sustained contraction in isolated intrapulmonary arteries and also transient pulmonary and systemic hypertension if administered intravenously); Rattus norvegicus [Strielkov 2013]
- physiological function (the enzyme reacts to environmental stresses such as phosphate deficiency and aluminium toxicity, and has a role in root development and brassinolide signalling, role for NPC4 in the response of Arabidopsis to salt stress, overview); Arabidopsis thaliana [Kocourkova 2011]
- physiological function (the enzyme signaling is required for polymorphonuclear leukocyte survival after bacterial infection and Toll-like receptor-mediated induction of interleukin-8 and TNFalpha gene expression. The enzyme activity is involved in bacteria-mediated suppression of caspase 3 activity); Homo sapiens [Erttmann 2014]
- physiological function (the enzyme's end-product 1,2-sn-diacylglycerol has an important effect on the bilayer architecture of the lipid membranes/lipid vesicles); Pseudomonas aeruginosa [Ibarguren 2013]
- physiological function (the enzyme, phosphatidylcholine-specific phospholipase C or effector PlcC/CegC1, together with Zn2+-dependent enzymes PlcA and PlcB, exhibiting phosphatidylglycerol hydrolysis activity, promote virulence, e.g. in Acanthamoeba castellanii amoebae and human U937 cells or in Galleria mellonella larvae, but are not essential. The enzyme is CpxR-co-regulated); Legionella pneumophila [Aurass 2013]
- physiological function (the lipase activity serves the bacteriumto generate lipid signals in the host eukaryotic cell, and ultimately to degrade the host cellmembranes, and is the main virulence factor for gas gangrene in humans); Clostridium perfringens [Urbina 2011]
- physiological function (the secreted enzyme plays a role in the aggregation of blood platelets and inhibits defensive superoxide generation in human polymorphonuclear leukocytes by interacting with membrane components of NADPH oxidase); Clostridium perfringens [Pokotylo 2013]

Expression:
- down-regulated (the enzyme mRNA expression is down-regulated in patients with schizophrenia); Homo sapiens [Udawela 2017]
- down-regulated (under abscisic acid treatment, isoforms NPC1b, NPC6a and NPC6b are down-regulated. Isoforms NPC2a, NPC2b, NPC6a, NPC6b, NPC6c and NPC6d are down-regulated under the treatments of low-phosphate and salt. Isoforms NPC3a and GhNPC3b are both down-regulated under salt treatment. Expression of isoform NPC4 is down-regulated under drought treatment); Gossypium hirsutum [Song 2017]
- up-regulated (expression of gene NPC4 in root tips is highly induced by NaCl, maximum expression from 3 h to 6 h after the salt treatment dependent on salt concentration); Arabidopsis thaliana [Kocourkova 2011]
- up-regulated (isoforms NPC1a and NPC1b are up-regulated under the treatments of low-phosphate and salt, up-regulated at 1 h and 2 h but then down-regulated under the drought treatment. Under abscisic acid treatment, isoforms NPC1a, NPC2a, NPC2b, NPC3a and NPC3b are up-regulated. Expression of isoforms NPC4, NPC6a and NPC6b is up-regulated under salt treatment. Isoforms NPC6a, NPC6b, NPC6c, and NPC6d are up-regulated at the beginning but then down-regulated under drought treatment); Gossypium hirsutum [Song 2017]
- up-regulated (isoforms PLCG1 and PLCG2 expression increase at approximately 1-6 h post-lipopolysaccharide injection); Paralichthys olivaceus [Woo 2017]
- up-regulated (the enzyme expression is induced by drought, salt, cold, dark, abscisic acid, brassinolide, methyl jasmonate, and gibberellic acid treatments); Setaria italica [Hu 2015]
- up-regulated (the enzyme is induced by 24-epibrassinolide signalling, auxin, and cytokinin. Expression level of NPC3 is increased 14.6fold after 2 h in seedlings subjected to 37°C heat stress. NPC3 does demonstrate a positive response to Botrytis cinerea, Golovinomyces orontii, Pseudomonas syringae and Phytophthora infestans treatment); Arabidopsis thaliana [Pokotylo 2013]
- up-regulated (the enzyme is induced by phosphate deficiency); Arabidopsis thaliana [Pokotylo 2013]
- up-regulated (the enzyme is upregulated during infection of Acanthamoeba castellanii amoebae and macrophages); Legionella pneumophila [Aurass 2013]

Localisation:
- epifluorescence, CLSM, and flow cytometry experiments demonstrate that PC-PLC is expressed both in cytoplasmic compartments and on the outer cell surface of either resting or activated NK cells; Homo sapiens [Ramoni 2001]
- phosphatidylcholine phospholipase C compartmentalization and enzymatic activity is regulated by a 24-amino-acid propeptide, Cys28-Ser51. During intracytosolic multiplication, bacteria accumulate the proform of PC-PLC at their membrane-cell-wall interface, whereas during cell-to-cell spread vacuolar acidification leads to maturation and rapid translocation of PCPLC across the cell wall in a manner that is dependent on Mpl, the metalloprotease of Listeria; Listeria monocytogenes [Slepkov 2010]
- the enzyme sequence contains no signal peptide; Legionella pneumophila [Aurass 2013]
- cell wall; Mycobacterium tuberculosis [Srinivas 2008]
- chloroplast; Arabidopsis thaliana [Pokotylo 2013]
- cytoplasm; Homo sapiens, Setaria italica [Spadaro 2008, Hu 2015]
- cytoplasm (IL-2-dependent distribution between cytoplasm and ectoplasmic membrane surface in human NK cells); Homo sapiens [Ramoni 2001]
- cytoplasm (after activation by IL-2, cytoplasmic enzyme translocates to outer cell surface, mechanism); Homo sapiens [Ramoni 2001]
- cytosol; Brassica napus, Arabidopsis thaliana [Profotova 2006, Pokotylo 2013]
- cytosol (cPC-PLC); Uronema marinum [Seo 2005]
- ectoplasm (after activation by IL-2, cytoplasmic enzyme translocates to outer cell surface, mechanism); Homo sapiens [Ramoni 2001]
- endoplasmic reticulum (colocalization of PC-PLC with the ER, mainly within the Golgi apparatus in NK-resting cells. A much more extended colocalization of PC-PLC with the ER marker is observed in NK-activated cells, in which the enzyme is not exclusively confined to the Golgi region); Homo sapiens [Ramoni 2001]
- endoplasmic reticulum membrane; Arabidopsis thaliana [Pokotylo 2013]
- extracellular; Tetrahymena pyriformis, Bacillus cereus, Clostridium perfringens, Pseudomonas fluorescens, Listeria monocytogenes, Legionella pneumophila, Pseudomonas aeruginosa, Pseudomonas chlororaphis subsp. aureofaciens, Streptomyces hachijoensis, Pseudomonas sp., Burkholderia pseudomallei, Pseudoalteromonas sp., Streptomyces sp. NA684 [Arai 1986, Hanahan 1971, Tan 1998, Ivanov 1996, Geoffroy 1991, Baine 1988, Krug 1984, Berka 1982, Takahashi 1981, Little 1981, Bjorklid 1980, Little 1979, Yamakawa 1977, Otnaess 1977, Sonoki 1976, Sonoki 1975, Okawa 1975, Zwaal 1974, Shiloach 1973, Hansen 1993a, Hansen 1993b, Hansen 1992, Berk 1964, Barker 2004, Montes 2004]
- extracellular; further papers [Sugimori 2006, Korbsrisate 2007, Mo 2009, Liao 2010, Matsumoto 2015]
- extracellular (IVB Dot/Icm secretion type. The secreted enzyme activity depends upon an intact type II secretion system); Legionella pneumophila [Aurass 2013]
- extracellular (the enzyme is secreted); Pseudomonas aeruginosa, Clostridium perfringens [Ibarguren 2013, Pokotylo 2013]
- Golgi apparatus (colocalization of PC-PLC with the ER, mainly within the Golgi apparatus in NK-resting cells. A much more extended colocalization of PC-PLC with the ER marker is observed in NK-activated cells, in which the enzyme is not exclusively confined to the Golgi region); Homo sapiens [Ramoni 2001]
- lysosome; Tetrahymena pyriformis, Rattus norvegicus [Arai 1986, Matsuzawa 1980]
- membrane; Tetrahymena pyriformis, Rattus norvegicus, Trypanosoma brucei, Brassica napus, Clostridium perfringens, Setaria italica [Alam 1993, Im 1992, Fox 1986, Novotna 2000, Urbina 2011, Hu 2015]
- membrane (associated to); Plasmodium falciparum, Catharanthus roseus [Hanada 2002, Pina-Chable 2001]
- membrane (bound); Ureaplasma urealyticum [Pokotylo 2013]
- membrane (ectoplasmic, IL-2-dependent distribution between cytoplasm and ectoplasmic membrane surface in human NK cells); Homo sapiens [Ramoni 2001]
- membrane (high level of enzyme expression on the outer membrane surface of natural killer cells. Enzyme expression level on the membrane closely correlates with that of the CD16 receptor); Homo sapiens [Spadaro 2006]
- membrane (mPC-PLC); Uronema marinum [Seo 2005]
- membrane (of stamens and pistils); Petunia x hybrida [Pokotylo 2013]
- microsome; Brassica napus [Profotova 2006]
- mitochondrion; Arabidopsis thaliana [Pokotylo 2013]
- nucleus; Homo sapiens, Rattus norvegicus, Setaria italica [Vitale 2001, Faenza 2000, Spadaro 2008, Hu 2015]
- plasma membrane; Homo sapiens, Rattus norvegicus, Nicotiana tabacum, Arabidopsis thaliana [Sakagami 2005, Mateos 2006, Pokotylo 2013, Pejchar 2015]
- plasma membrane (association of isoform PC-PLC with CD16 receptor, partial accumulation of both in lipid rafts. Antibody-mediated CD16 cross-linking results in an about twofold increase in PC-PLC enzyme activity within 10 min); Homo sapiens [Cecchetti 2007]
- plasma membrane (deoxycholic acid induces both Ca2+ release from internal stores and persistent Ca2+ entry at the plasma membrane. The increased Ca2+ entry stimulates vigorous recruitment of conventional protein kinase C isoforms to the plasma membrane); Mesocricetus auratus [Lau 2005]
- plasma membrane (of cancer cells); Homo sapiens [Spadaro 2008]
- soluble; Catharanthus roseus [Pina-Chable 2001]
- synaptosome; Rattus norvegicus [Mateos 2006]
- tonoplast; Arabidopsis thaliana [Pokotylo 2013]
- type IV secretion system complex; Legionella pneumophila [Aurass 2013]
- vacuolar membrane; Arabidopsis thaliana [Pokotylo 2013]

Source tissue:
- no detection of enzyme expression on CD4+ and CD8+ T lymphocytes; Homo sapiens [Spadaro 2006]
- no expression of NPP6 detectable in Modulla oblongata and uterus; Mus musculus [Sakagami 2005]
- no expression of NPP6 detectable in heart, stomach, placenta, intestine, and leukocyte; Homo sapiens [Sakagami 2005]
- overlapping expression pattern of NPC genes in root, stem, leaf, flower, and silique; Arabidopsis thaliana [Wimalasekera 2010]
- tissue distribution, overview; Arabidopsis thaliana [Pokotylo 2013]
- artery (intrapulmonary arteries); Rattus norvegicus [Strielkov 2013]
- B-lymphocyte (low level of enzyme expression); Homo sapiens [Spadaro 2006]
- BHK-21 cell; Mesocricetus auratus [Lau 2005]
- blastodisc (in vitro vasculogenesis model. Activities of both Ca2+-dependent and independent isoform PC-PLC and the level of reactive oxygen species are elevated during the endothelial differentiation of the blastodisc. Ca2+-independent PC-PLC undergoes an increase in 24 h, then decreases gradually with the cell differentiation, while Ca2+-dependent PC-PLC is almost not changed during the process); Gallus gallus [Zhao 2007]
- bone marrow stromal cell (cholinergic neuron-like cells); Rattus norvegicus [Shao 2012]
- bract (isoforms NPC1a, NPC1b, NPC4 and NPC6, expanded leaf); Gossypium hirsutum [Song 2017]
- brain; Rattus norvegicus, Bos taurus [Kozasa 1993, Shimizu 2012]
- brain (NPP6 mRNA is predominantly detected in); Homo sapiens [Sakagami 2005]
- brain (isoform PLCG1); Paralichthys olivaceus [Woo 2017]
- brain (lesser expression of NPP6); Mus musculus [Sakagami 2005]
- brain cortex cell line (prefrontal cortex); Homo sapiens [Udawela 2017]
- carotid body; Felis catus [Strosznajder 2000]
- CBRH-7919 cell (a rat hepatoma cell line established from N-nitrosodiethyla-mine-induced Wistar rat hepatoma); Rattus norvegicus [Chen 2010]
- cell suspension culture; Nicotiana tabacum [Pokotylo 2013]
- cerebellum (lesser expression of NPP6); Mus musculus [Sakagami 2005]
- cerebral cortex (synaptosomes); Rattus norvegicus [Mateos 2006]
- cerebrum (lesser expression of NPP6); Mus musculus [Sakagami 2005]
- CHO cell (stably expressing human imidazoline receptor antisera-selected protein IRAS); Cricetulus griseus [Li 2006]
- colon (lesser expression of NPP6); Mus musculus [Sakagami 2005]
- commercial preparation; Bacillus cereus [Shimanouchi 2013]
- cotyledon; Arabidopsis thaliana [Pokotylo 2013]
- cotyledon (isoforms NPC1a, NPC1b, NPC4 and NPC6, expanded leaf); Gossypium hirsutum [Song 2017]
- culture filtrate; Bacillus thuringiensis [Rastogi 2005]
- culture supernatant; Burkholderia cepacia, Pseudomonas aeruginosa, Listeria monocytogenes [Weingart 1999, Berk 1987, Lucchesi 1994, Montes 2004]
- DAUDI cell (human lymphoblastoid leukemia cell line); Homo sapiens [Ramoni 2001]
- digestive gland; Mytilus galloprovincialis [Panfoli 2000]
- egg (unfertilized eggs); Chaetopterus variopedatus [Yin 2009]
- embryo (until the larval stage); Chaetopterus variopedatus [Yin 2009]
- EONT cell (nontumoral (normal or immortalized) counterparts (EONT)); Homo sapiens [Spadaro 2008]
- epithelial ovarian cancer cell (different cell lines of epithelial ovarian cancer cells (EOC) compared with nontumoral (normal or immortalized) counterparts (EONT)); Homo sapiens [Spadaro 2008]
- esophagus (isoform PLCG2); Paralichthys olivaceus [Woo 2017]
- eye (isoform PLCG1); Paralichthys olivaceus [Woo 2017]
- flower; Arabidopsis thaliana [Wimalasekera 2010]
- Friend erythroleukemia cell line; Rattus norvegicus [Faenza 2000]
- gamma delta T-lymphocyte (low level of enzyme expression in some cells); Homo sapiens [Spadaro 2006]
- gill; Mytilus galloprovincialis [Panfoli 2000]
- gill (isoform PLCG2); Paralichthys olivaceus [Woo 2017]
- glia (primary); Mus musculus [Chang 2011]
- heart (isoform PLCG1); Paralichthys olivaceus [Woo 2017]
- heart (lesser expression of NPP6); Mus musculus [Sakagami 2005]
- HeLa cell; Homo sapiens [Sakagami 2005]
- HUVEC cell; Homo sapiens [Liu 2006]
- HUVEC cell (suppression of isoform PC-PLC inhibits apoptosis in young cells, but not in senescent cells, and depresses reactive oxygen species levels in both young and senescent cells); Homo sapiens [Cheng 2006]
- inflorescence; Arabidopsis thaliana [Pokotylo 2013]
- K-562 cell (human erythroleukemia cell line); Homo sapiens [Ramoni 2001]
- keratinocyte; Homo sapiens [Seishima 1999]
- kidney (NPP6 mRNA is predominantly detected in); Homo sapiens [Sakagami 2005]
- kidney (NPP6 mRNA is predominantly detected in kidney); Mus musculus [Sakagami 2005]
- kidney (isoform PLCG2); Paralichthys olivaceus [Woo 2017]
- leaf; Brassica napus, Arabidopsis thaliana [Profotova 2006, Wimalasekera 2010, Pokotylo 2013]
- leaf (isoforms NPC1a, NPC1b, NPC4 and NPC6, expanded leaf); Gossypium hirsutum [Song 2017]
- leaf (old); Arabidopsis thaliana [Pokotylo 2013]
- liver; Rattus norvegicus [Ghosh 1997, Im 1992, Matsuzawa 1980]
- liver (lesser expression of NPP6); Mus musculus, Homo sapiens [Sakagami 2005]
- liver cell line (rat liver cell line); Rattus norvegicus [Chen 2010]
- lung; Homo sapiens, Rattus norvegicus [Sakagami 2005, Strielkov 2013]
- lung (lesser expression of NPP6); Mus musculus [Sakagami 2005]
- lymph (substantial intracellular amounts of isoform PC-PLC in all lymphoid subsets); Homo sapiens [Spadaro 2006]
- macrophage (alveolar macrophage); Rattus norvegicus [Liu 2007]

References:
[Arai 1986] Arai, H.; Inoue, K.; Nishikawa, K.; Banno, Y.; Nozawa, Y.; Nojima, S. Properties of acid phospholipases in lysosome and extracellular medium of Tetrahymena pyriformis (1986), J. Biochem., 99, 125-133.
[Hanahan 1971] Hanahan, D.J. Phospholipases (1971), The Enzymes, 3rd Ed. (Boyer, P. D. , ed. ), 5, 71-85.
[Seishima 1999] Seishima, M.; Iwasaki-Bessho, Y.; Itoh, Y.; Nozawa, Y.; Amagai, M.; Kitajima, Y. Phosphatidylcholine-specific phospholipase C, but not phospholipase D, is involved in pemphigus IgG-induced signal transduction (1999), Arch. Dermatol. Res., 291, 606-613.
[Tan 1998] Tan, C.A.; Roberts, M.F. Engineering of the nonspecific phospholipase C from Bacillus cereus: Replacement of glutamic acid-4 by alanine results in loss of interfacial catalysis and enhanced phosphomonoesterase activity (1998), Biochemistry, 37, 4275-4279.
[Ghosh 1997] Ghosh, S.; Pawalczyk, T.; Lowenstein, J.M. Phospholipase C isoforms d1 and d3 from human fibroblasts (1997), Protein Expr. Purif., 9, 262-278.
[Ivanov 1996] Ivanov, A.; Titibali, R.W.; Kostadinova, S. Characterization of a phospholipase C produced by Pseudomaonas fluorescens (1996), New Microbiol., 19, 113-121.
[Alam 1993] Alam, S.; Banno, Y.; Nozawa, Y. Purification and characterization of phospholipase C preferentially hydrolysing phosphatidylcholine in Tetrahymena membranes (1993), J. Eukaryot. Microbiol., 40, 775-781.
[Kozasa 1993] Kozasa, T.; Hepler, J.R.; Smrcka, A.V.; Simon, M.I.; Rhee, S.G.; Sternweis, P.C.; Gilman, A.G. Purification and characterization of recombinant G16alpha from Sf9 cells: Activation of purified phospholipase C isoenzymes by G-protein alpha subunits (1993), Proc. Natl. Acad. Sci. USA, 90, 9176-9180.
[Im 1992] Im, M.J.; Gray, C.; Rim, A.J. Characterization of a phospholipase C activity regulated by the purified Gh in reconstitution systems (1992), J. Biol. Chem., 267, 8887-8894.
[Geoffroy 1991] Geoffroy, C.; Raveveau, J.; Beretti, J.L.; Lecroisey, A.; Vazquez-Boland, J.A.; Alouf, J.E.; Berche, P. Purification and characterization of an extracellular 29-kilodalton phospholipase C from Listeria monocytogenes (1991), Infect. Immun., 59, 2382-2388.
[Baine 1988] Baine, W.B. A phospholipase C fron the Dallas IE strain of Legionella pneumophila serogroup. V. Purification and characterization of conditions for optimal activity with an artificial substrate (1988), J. Gen. Microbiol., 134, 489-498.
[Fox 1986] Fox, J.A.; Duszenko, M.; Ferguson, M.A.J.; Low, M.G.; Cross, G.A.M. Purification and characterization of a novel glycan-phosphatidylinositol-specific phospholipase C from Trypanosoma brucei (1986), J. Biol. Chem., 261, 15767-15771.
[Krug 1984] Krug, E.; Kent, C. Phospholipase C from Clostridium perfringens: Preparation and characterization of homogenous enzyme (1984), Arch. Biochem. Biophys., 231, 400-410.
[Berka 1982] Berka, R.M.; Vasil, M.L. Phospholipase C (heat-labile hemolysin) of Pseudomonas aeruginosa: Purification and preliminary characterization (1982), J. Bacteriol., 152, 239-245.
[Takahashi 1981] Takahashi, T.; Sugahara, T.; Ohsaka, A. Phospholipase C from Clostridium perfringens (1981), Methods Enzymol., 71, 710-725.
[Little 1981] Little, C. Phospholipase C from Bacillus cereus (1981), Methods Enzymol., 71, 725-730.
[Bjorklid 1980] Bjorklid, E.; Little, C. The isoelectric point of phospholipase C from Bacillus cereus (1980), FEBS Lett., 113, 161-163.
[Matsuzawa 1980] Matsuzawa, Y.; Hostetler, K.Y. Properties of phospholipase C isolated from rat liver lysosomes (1980), J. Biol. Chem., 255, 646-652.
[Little 1979] Little, C.; Johansen, S. Unfolding and refolding of phospholipase C from Bacillus cereus in solutions of guanidinium chloride (1979), Biochem. J., 179, 509-514.
[Yamakawa 1977] Yamakawa, Y.; Ohsaka, A. Purification and some properties of phospholipase C (a-toxin) of Clostridium perfringens (1977), J. Biochem., 81, 115-126.
[Otnaess 1977] Otnaess, A.B.; Little, C.; Sletten, K.; Wallin, R.; Johnsen, S.; Flengsrud, R.; Prydz, H. Some characteristics of phospholipase C from Bacillus cereus (1977), Eur. J. Biochem., 79, 459-468.
[Sonoki 1976] Sonoki, S.; Ikezawa, H. Studies on phospholipase C from Pseudomonas aureofaciens. Further studies on the properties of the enzyme (1976), J. Biochem., 80, 361-366.
[Sonoki 1975] Sonoki, S.; Ikezawa, H. Studies on phospholipase C from Pseudomonas aureofaciens. Purification and some properties of phospholipase C (1975), Biochim. Biophys. Acta, 403, 412-424.
[Okawa 1975] Okawa, Y.; Yamaguchi, T. Studies on phospholipases from Streptomyces. Purification and properties of Streptomyces hachijoensis phospholipase C (1975), J. Biochem., 78, 537-545.
[Zwaal 1974] Zwaal, R.F.A.; Roelofsen, B. Phospholipase C (phosphatidylcholine cholinephosphohydrolase, EC 3.1.4.3) from Bacillus cereus (1974), Methods Enzymol., 32, 154-161.
[Shiloach 1973] Shiloach, J.; Bauer, S.; Vlodavsky, I.; Selinger, Z. Phospholipase C from Bacillus cereus: Production, purification, and properties (1973), Biotechnol. Bioeng., 15, 551-560.
[Hansen 1993a] Hansen, S.; Hough, E.; Svensson, L.A.; Wong, Y.L.; Martin, S.F. Crystal structure of phospholipase C from Bacillus cereus complexed with a substrate analogue (1993), J. Mol. Biol., 234, 179-189.
[Hansen 1993b] Hansen, S.; Hansen, L.K.; Hough, E. The crystal structure of tris-inhibited phospholipase C from Bacillus cereus at 1.9 A resolution. The nature of the metal ion in site 2 (1993), J. Mol. Biol., 231, 870-876.
[Hansen 1992] Hansen, S.; Hansen, L.K.; Hough, E. Crystal structures of phosphate, iodide and iodate-inhibited phospholipase C from Bacillus cereus and structural investigations of the binding of reaction products and a substrate analogue (1992), J. Mol. Biol., 225, 543-549.
[Novotna 2000] Novotna, Z.; Valentova, O.; Martinec, J.; Felt, T.; Nokhrina, K. Study of phospholipases D and C in maturing and germinating seeds of Brassica napus (2000), Biochem. Soc. Trans., 28, 817-818.
[Panfoli 2000] Panfoli, I.; Burlando, B.; Viarengo, A. Effects of heavy metals on phospholipase C in gill and digestive gland of the marine mussel Mytilus galloprovincialis Lam (2000), Comp. Biochem. Physiol. B, 127B, 391-397.
[Vitale 2001] Vitale, M.; Matteucci, A.; Manzoli, L.; Rodella, L.; Mariani, A.R.; Zauli, G.; Falconi, M.; Billi, A.M.; Martelli, A.M.; Gilmour, R.S.; Cocco, L. Interleukin-2 activates nuclear phospholipase-Cb by mitogen-activated protein kinase-dependent phosphorylation in human natural killer cells (2001), FASEB J., 15, 1789-1791.
[Faenza 2000] Faenza, I.; Matteucci, A.; Manzoli, L.; Billi, A.M.; Aluigi, M.; Peruzzi, D.; Vitale, M.; Castorina, S.; Suh, P.G.; Cocco, L. A role for nuclear phospholipase Cb1 in cell cycle control (2000), J. Biol. Chem., 275, 30520-30524.
[Hanada 2002] Hanada, K.; Palacpac, N.M.Q.; Magistrado, P.A.; Kurokawa, K.; Rai, G.; Sakata, D.; Hara, T.; Horii, T.; Nishijima, M.; Mitamura, T. Plasmodium falciparum phospholipase C hydrolyzing sphingomyelin and lysocholinephospholipids is a possible target for malaria chemotherapy (2002), J. Exp. Med., 195, 23-34.
[Ramoni 2001] Ramoni, C.; Spadaro, F.; Menegon, M.; Podo, F. Cellular localization and functional role of phosphatidylcholine-specific phospholipase C in NK cells (2001), J. Immunol., 167, 2642-2650.
[Strosznajder 2000] Strosznajder, R.P.; Pokorski, M. Regulation of phospholipase C activity by calcium ions and guanine nucleotide in the normoxic cat carotid body (2000), Neurochem. Res., 25, 739-743.
[Pina-Chable 2001] Pina-Chable, M.L.; Hernandez-Sotomayor, S.M.T. Phospholipase C activity from Catharanthus roseus transformed roots: aluminum effect (2001), Prostaglandins Other Lipid Mediat., 65, 45-56.
[Weingart 1999] Weingart, C.L.; Hooke, A.M. A nonhemolytic phospholipase C from Burkholderia cepacia (1999), Curr. Microbiol., 38, 233-238.
[Berk 1987] Berk, R.S.; Brown, D.; Coutinho, I.; Meyers, D. In vivo studies with two phospholipase C fractions from Pseudomonas aeruginosa (1987), Infect. Immun., 55, 1728-1730.
[Lucchesi 1994] Lucchesi, G.I.; Domenech, C.E. A simple and reliable method for the purification of Pseudomonas aeruginosa phospholipase C produced in a high phosphate medium containing choline (1994), Int. J. Biochem., 26, 155-162.
[Berk 1964] Berk, R.S. Partial purification of the extracellular hemolysin of Pseudomonas aeruginosa (1964), J. Bacteriol., 88, 559-565.
[Barker 2004] Barker, A.P.; Vasil, A.I.; Filloux, A.; Ball, G.; Wilderman, P.J.; Vasil, M.L. A novel extracellular phospholipase C of Pseudomonas aeruginosa is required for phospholipid chemotaxis (2004), Mol. Microbiol., 53, 1089-1098.
[Sakagami 2005] Sakagami, H.; Aoki, J.; Natori, Y.; Nishikawa, K.; Kakehi, Y.; Arai, H. Biochemical and molecular characterization of a novel choline-specific glycerophosphodiester phosphodiesterase belonging to the nucleotide pyrophosphatase/phosphodiesterase family (2005), J. Biol. Chem., 280, 23084-23093.
[Mateos 2006] Mateos, M.V.; Uranga, R.M.; Salvador, G.A.; Giusto, N.M. Coexistence of phosphatidylcholine-specific phospholipase C and phospholipase D activities in rat cerebral cortex synaptosomes (2006), Lipids, 41, 273-280.
[Montes 2004] Montes, L.R.; Goni, F.M.; Johnston, N.C.; Goldfine, H.; Alonso, A. Membrane fusion induced by the catalytic activity of a phospholipase C/sphingomyelinase from Listeria monocytogenes (2004), Biochemistry, 43, 3688-3695.
[Sugimori 2006] Sugimori, D.; Nakamura, M. Partial purification and some properties of a phospholipase C from Pseudomonas sp. strain KS3.2 (2006), Biosci. Biotechnol. Biochem., 70, 535-537.
[Seo 2005] Seo, J.S.; Kim, M.S.; Lee, S.H.; Kim, K.H.; Lee, H.H.; Jeong, H.D.; Chung, J.K. Uronema marinum: identification and biochemical characterization of phosphatidylcholine-hydrolyzing phospholipase C (2005), Exp. Parasitol., 110, 22-29.
[Lau 2005] Lau, B.W.; Colella, M.; Ruder, W.C.; Ranieri, M.; Curci, S.; Hofer, A.M. Deoxycholic acid activates protein kinase C and phospholipase C via increased Ca2+ entry at plasma membrane (2005), Gastroenterology, 128, 695-707.
[Rastogi 2005] Rastogi, A.; Hutchinson, T.E.; Pereira, B.M.J. Phospholipase C from two bacterial strains acts differently on pure phospholipids and membrane bound glycosylphosphatidylinositol (GPI) anchors (2005), Indian J. Biochem. Biophys., 42, 92-99.
[Liu 2007] Liu, H.; Zhang, H.; Forman, H.J. Silica induces macrophage cytokines through phosphatidylcholine-specific phospholipase C with hydrogen peroxide (2007), Am. J. Respir. Cell Mol. Biol., 36, 594-599.
[Liu 2006] Liu, X.; Zhao, Q.; Araki, S.; Zhang, S.; Miao, J. Contrasting effects of phosphatidylinositol- and phosphatidylcholine-specific phospholipase C on apoptosis in cultured endothelial cells (2006), Endothelium, 13, 205-211.
[Spadaro 2006] Spadaro, F.; Cecchetti, S.; Sanchez, M.; Ausiello, C.M.; Podo, F.; Ramoni, C. Expression and role of phosphatidylcholine-specific phospholipase C in human NK and T lymphocyte subsets (2006), Eur. J. Immunol., 36, 3277-3287.
[Cecchetti 2007] Cecchetti, S.; Spadaro, F.; Lugini, L.; Podo, F.; Ramoni, C. Functional role of phosphatidylcholine-specific phospholipase C in regulating CD16 membrane expression in natural killer cells (2007), Eur. J. Immunol., 37, 2912-2922.
[Cheng 2006] Cheng, Y.; Zhao, Q.; Liu, X.; Araki, S.; Zhang, S.; Miao, J. Phosphatidylcholine-specific phospholipase C, p53 and ROS in the association of apoptosis and senescence in vascular endothelial cells (2006), FEBS Lett., 580, 4911-4915.
[Zhao 2007] Zhao, J.; Zhao, B.; Wang, W.; Huang, B.; Zhang, S.; Miao, J. Phosphatidylcholine-specific phospholipase C and ROS were involved in chicken blastodisc differentiation to vascular endothelial cells (2007), J. Cell. Biochem., 102, 421-428.
[Li 2006] Li, F.; Wu, N.; Su, R.B.; Zheng, J.Q.; Xu, B.; Lu, X.Q.; Cong, B.; Li, J. Involvement of phosphatidylcholine-selective phospholipase C in activation of mitogen-activated protein kinase pathways in imidazoline receptor antisera-selected protein (2006), J. Cell. Biochem., 98, 1615-1628.
[Korbsrisate 2007] Korbsrisate, S.; Tomaras, A.P.; Damnin, S.; Ckumdee, J.; Srinon, V.; Lengwehasatit, I.; Vasil, M.L.; Suparak, S. Characterization of two distinct phospholipase C enzymes from Burkholderia pseudomallei (2007), Microbiology, 153, 1907-1915.
[Profotova 2006] Profotova, B.; Burketova, L.; Novotna, Z.; Martinec, J.; Valentova, O. Involvement of phospholipases C and D in early response to SAR and ISR inducers in Brassica napus plants (2006), Plant Physiol. Biochem., 44, 143-151.
[Mo 2009] Mo, S.; Kim, J.H.; Cho, K.W. A novel extracellular phospholipase C purified from a marine bacterium, Pseudoalteromonas sp. J937 (2009), Biotechnol. Lett., 31, 89-94.
[Spadaro 2008] Spadaro, F.; Ramoni, C.; Mezzanzanica, D.; Miotti, S.; Alberti, P.; Cecchetti, S.; Iorio, E.; Dolo, V.; Canevari, S.; Podo, F. Phosphatidylcholine-specific phospholipase C activation in epithelial ovarian cancer cells (2008), Cancer Res., 68, 6541-6549.
[Srinivas 2008] Srinivas, M.; Rajakumari, S.; Narayana, Y.; Joshi, B.; Katoch, V.M.; Rajasekharan, R.; Balaji, K.N. Functional characterization of the phospholipase C activity of Rv3487c and its localization on the cell wall of Mycobacterium tuberculosis (2008), J. Biosci., 33, 221-230.
[Yin 2009] Yin, X.; Eckberg, W.R. Characterization of phospholipases C beta and gamma and their possible roles in Chaetopterus egg activation (2009), Mol. Reprod. Dev., 76, 460-470.
[Slepkov 2010] Slepkov, E.R.; Pavinski Bitar, A.; Marquis, H. Differentiation of propeptide residues regulating the compartmentalization, maturation and activity of the broad-range phospholipase C of Listeria monocytogenes (2010), Biochem. J., 432, 557-563.
[Urbina 2011] Urbina, P.; Collado, M.I.; Alonso, A.; Goni, F.M.; Flores-Diaz, M.; Alape-Giron, A.; Ruysschaert, J.M.; Lensink, M.F. Unexpected wide substrate specificity of C. perfringens alpha-toxin phospholipase C (2011), Biochim. Biophys. Acta, 1808, 2618-2627.
[Chen 2010] Chen, Z.; Yu, Y.; Fu, D.; Li, Z.; Niu, X.; Liao, M.; Lu, S. Functional roles of PC-PLC and Cdc20 in the cell cycle, proliferation, and apoptosis (2010), Cell Biochem. Funct., 28, 249-257.
[Kocourkova 2011] Kocourkova, D.; Krckova, Z.; Pejchar, P.; Veselkova, S.; Valentova, O.; Wimalasekera, R.; Scherer, G.F.; Martinec, J. The phosphatidylcholine-hydrolysing phospholipase C NPC4 plays a role in response of Arabidopsis roots to salt stress (2011), J. Exp. Bot., 62, 3753-3763.
[Liao 2010] Liao, R.Z.; Yu, J.G.; Himo, F. Reaction mechanism of the trinuclear zinc enzyme phospholipase C: a density functional theory study (2010), J. Phys. Chem. B, 114, 2533-2540.
[Wimalasekera 2010] Wimalasekera, R.; Pejchar, P.; Holk, A.; Martinec, J.; Scherer, G.F. Plant phosphatidylcholine-hydrolyzing phospholipases C NPC3 and NPC4 with roles in root development and brassinolide signaling in Arabidopsis thaliana (2010), Mol. Plant, 3, 610-625.
[Chang 2011] Chang, J.Y. Methylmercury-induced IL-6 release requires phospholipase C activities (2011), Neurosci. Lett., 496, 152-156.
[Zavaleta-Pastor 2010] Zavaleta-Pastor, M.; Sohlenkamp, C.; Gao, J.; Guan, Z.; Zaheer, R.; Finan, T.; Raetz, C.; Lopez-Lara, I.; Geiger, O. Sinorhizobium meliloti phospholipase C required for lipid remodeling during phosphorus limitation (2010), Proc. Natl. Acad. Sci. USA, 107, 302-307.
[Endo 2014] Endo, T.; Yanagawa, Y.; Komatsu, Y. Substance P activates Ca2+-permeable nonselective cation channels through a phosphatidylcholine-specific phospholipase C signaling pathway in nNOS-expressing GABAergic neurons in visual cortex (2014), Cereb. Cortex, 26, 669-682.
[Ibarguren 2013] Ibarguren, M.; Sot, J.; Montes, L.R.; Vasil, A.I.; Vasil, M.L.; Goni, F.M.; Alonso, A. Recruitment of a phospholipase C/sphingomyelinase into non-lamellar lipid droplets during hydrolysis of lipid bilayers (2013), Chem. Phys. Lipids, 166, 12-17.
[Shimanouchi 2013] Shimanouchi, T.; Kawasaki, H.; Fuse, M.; Umakoshi, H.; Kuboi, R. Membrane fusion mediated by phospholipase C under endosomal pH conditions (2013), Colloids Surf. B Biointerfaces, 103, 75-83.
[Shimizu 2012] Shimizu, T.; Tanaka, K.; Nakamura, K.; Taniuchi, K.; Yokotani, K. Brain phospholipase C, diacylglycerol lipase and monoacylglycerol lipase are involved in (+/-)-epibatidine-induced activation of central adrenomedullary outflow in rats (2012), Eur. J. Pharmacol., 691, 93-102.
[Shao 2012] Shao, J.; Sun, C.; Su, L.; Zhao, J.; Zhang, S.; Miao, J. Phosphatidylcholine-specific phospholipase C/heat shock protein 70 (Hsp70)/transcription factor B-cell translocation gene 2 signaling in rat bone marrow stromal cell differentiation to cholinergic neuron-like cells (2012), Int. J. Biochem. Cell Biol., 44, 2253-2260.
[Aurass 2013] Aurass, P.; Schlegel, M.; Metwally, O.; Harding, C.R.; Schroeder, G.N.; Frankel, G.; Flieger, A. The Legionella pneumophila Dot/Icm-secreted effector PlcC/CegC1 together with PlcA and PlcB promotes virulence and belongs to a novel zinc metallophospholipase C family present in bacteria and fungi (2013), J. Biol. Chem., 288, 11080-11092.
[Erttmann 2014] Erttmann, S.F.; Gekara, N.O.; Faellman, M. Bacteria induce prolonged PMN survival via a phosphatidylcholine-specific phospholipase C- and protein kinase C-dependent mechanism (2014), PLoS ONE, 9, e87859.
[Pokotylo 2013] Pokotylo, I.; Pejchar, P.; Potocky, M.; Kocourkova, D.; Krckova, Z.; Ruelland, E.; Kravets, V.; Martinec, J. The plant non-specific phospholipase C gene family. Novel competitors in lipid signalling (2013), Prog. Lipid Res., 52, 62-79.
[Strielkov 2013] Strielkov, I.V.; Kizub, I.V.; Khromov, A.S.; Soloviev, A.I. Evidence for the role of phosphatidylcholine-specific phospholipase C in sustained hypoxic pulmonary vasoconstriction (2013), Vascul. Pharmacol., 58, 292-298.
[Hu 2015] Hu, L.; Xue, F.; Li, W.; Wang, E.; Xu, Z.; Li, L.; Zhou, Y.; Jia, G.; Diao, X.; Ma, Y.; Chen, M. Cloning and functional analysis of nonspecific phospholipase C gene SiNPC4 in foxtail millet (Setaria italic) (2015), Acta Agron. Sinica, 41, 1017-1026 .
[Song 2017] Song, J.; Zhou, Y.; Zhang, J.; Zhang, K. Structural, expression and evolutionary analysis of the non-specific phospholipase C gene family in Gossypium hirsutum (2017), BMC Genomics, 18, 979 .
[Woo 2017] Woo, S.J.; Jo, H.I.; Lee, H.H.; Chung, J.K. Molecular characterization and expression analysis of olive flounder (Paralichthys olivaceus) phospholipase C gamma 1 and gamma 2 (2017), Fish Shellfish Immunol., 63, 353-366 .
[Matsumoto 2015] Matsumoto, Y.; Sugimori, D. Substrate recognition mechanism of Streptomyces phospholipase D and enzymatic measurement of plasmalogen (2015), J. Biosci. Bioeng., 120, 372-379 .
[Udawela 2017] Udawela, M.; Scarr, E.; Boer, S.; Um, J.Y.; Hannan, A.J.; McOmish, C.; Felder, C.C.; Thomas, E.A.; Dean, B. Isoform specific differences in phospholipase C beta 1 expression in the prefrontal cortex in schizophrenia and suicide (2017), NPJ Schizophr., 3, 19 .
[Pejchar 2015] Pejchar, P.; Martinec, J. Aluminum ions alter the function of non-specific phospholipase C through the changes in plasma membrane physical properties (2015), Plant Signal. Behav., 10, e1031938 .